histone acetyltransferase
EC 2.3.1.48
Class: Transferases > Acyltransferases > Transferring groups other than aminoacyl groups
Systematic name: acetyl-CoA:[protein]-L-lysine acetyltransferase
Also called: nucleosome-histone acetyltransferase; histone acetokinase; histone acetylase; histone transacetylase; lysine acetyltransferase; protein lysine acetyltransferase; acetyl-CoA:histone acetyltransferase

[Reaction]
- acetyl-CoA + [protein]-L-lysine = CoA + [protein]-N6-acetyl-L-lysine

[Reactions in KEGG]
- Acetyl-CoA + Histone-L-lysine <=> CoA + Histone N6-acetyl-L-lysine (R03552)

[Substrates]
- acetyl-CoA; [protein]-L-lysine

[Products]
- CoA; [protein]-N6-acetyl-L-lysine

[Comment]
- A group of enzymes acetylating histones. Several of the enzymes can also acetylate lysines in other proteins [3,4].

[Orthologs]
- transcription initiation factor TFIID subunit 1 (TAF1, K03125): human TAF1L, TAF1; Arabidopsis HAF01, HAF2
- circadian locomoter output cycles kaput protein (CLOCK, KAT13D, K02223): human CLOCK
- general transcription factor 3C polypeptide 4 (GTF3C4, KAT12, K11310): human GTF3C4
- transcription initiation factor TFIID subunit 1, fungi type (TAF1, K23358): budding yeast TAF1
- methyl-CpG-binding domain-containing protein 9 (MBD9, K22768): Arabidopsis MBD9
- histone acetyltransferase SAS3 (SAS3, K11378): budding yeast SAS3
- nuclear receptor coactivator 3 (NCOA3, ACTR, K11256): human NCOA3
- histone acetyltransferase HTATIP (TIP60, KAT5, K11304): human KAT5; budding yeast ESA1
- histone acetyltransferase MYST3 (MYST3, KAT6A, K11305): human KAT6A
- histone acetyltransferase (PCAF, KAT2, K06062): human KAT2A, KAT2B; budding yeast GCN5; Arabidopsis HAG1
- histone acetyltransferase 1 (HAT1, KAT1, K11303): human HAT1; budding yeast HAT1; Arabidopsis HAG2
- E1A/CREB-binding protein (EP300, CREBBP, K04498): human CREBBP, EP300; Arabidopsis HAC12, HAC4, HAC2, HAC1, HAC5
- histone acetyltransferase MYST2 (MYST2, HBO1, K11307): human KAT7
- histone acetyltransferase MCC1 (MCC1, K22767): Arabidopsis MCC1, AT5G16800
- germinal-center associated nuclear protein (MCM3AP, K24317): human MCM3AP
- nuclear receptor coactivator 1 (NCOA1, SRC1, K09101): human NCOA1
- histone acetyltransferase MYST4 (MYST4, KAT6B, K11306): human KAT6B
- chromodomain protein Y (CDY, K00653): human CDYL2, CDY2B, CDY1B, CDY1, CDYL, CDY2A
- protein O-GlcNAcase / histone acetyltransferase (NCOAT, MGEA5, K15719): human OGA
- histone acetyltransferase MYST1 (MYST1, MOF, K11308): human KAT8; Arabidopsis HAM2, HAM1
- histone acetyltransferase SAS2 (SAS2, K11401): budding yeast SAS2

[History]
- EC 2.3.1.48 created 1976, modified 2017

[References]
- Gallwitz D and Sures I. Histone acetylation. Purification and properties of three histone-specific acetyltransferases from rat thymus nuclei. Biochim Biophys Acta 263:315-28 (1972) PMID:5031160
- Makowski AM et al. Effects of acetylation of histone H4 at lysines 8 and 16 on activity of the Hat1 histone acetyltransferase. J Biol Chem 276:43499-502 (2001) PMID:11585814
- Lee KK and Workman JL. Histone acetyltransferase complexes: one size doesn't fit all. Nat Rev Mol Cell Biol 8:284-95 (2007) PMID:17380162
- Thao S and Escalante-Semerena JC. Biochemical and thermodynamic analyses of Salmonella enterica Pat, a multidomain, multimeric N(epsilon)-lysine acetyltransferase involved in carbon and energy metabolism. mBio 2:e00216-11 (2011) PMID:22010215
- Wu H et al. Structural basis for substrate specificity and catalysis of human histone acetyltransferase 1. Proc Natl Acad Sci U S A 109:8925-30 (2012) PMID:22615379
- Das C et al. Binding of the histone chaperone ASF1 to the CBP bromodomain promotes histone acetylation. Proc Natl Acad Sci U S A 111:E1072-81 (2014) PMID:24616510
